Candidate Homo sapiens genes, from OCR of the figure and alias matching: MTOR, STAT3, FASN, C3, ACSS2, APC, EP300, EGFR, TLR4
Candidate Mus musculus genes, from OCR of the figure and alias matching: Mtor, Stat3, Fasn, C3, Acss2, Apc, Ep300, Egfr, Tlr4

Caption: Targeting signaling pathways in EC. Schematic representation of the Wnt, Notch, AMPK, MAPK, and Hippo pathways in EC. Novel therapeutics (synthetic and natural) kill EC by targeting these signaling pathways or their components. GSK3β, glycogen synthase kinase 3β; DSH, Disheveled; APC, adenomatous polyposis coli; GGPP, geranylgeranyl pyrophosphate; YAP/TAZ, Yes-associated protein (YAP)/tafazzin (TAZ); JAK/STAT3, Janus kinase/signal transducers and activators of transcription 3; SIRT1, silencing information regulator 2-related enzyme 1 (sirtuin 1); HNF4A, hepatocyte nuclear factor 4 alpha; PGC1A, peroxisome proliferator-activated receptor gamma coactivator 1-alpha; PPAR-γ, peroxisome proliferator-activated receptor-γ; PI3K-Akt-mTOR pathway, the phosphatidylinositol 3-kinase (PI3K)-serine-threonine kinase (Akt)-mammalian target of rapamycin (mTOR) pathway; p38 MAPK, p38 mitogen-activated protein kinase; pre-SREBP, premature sterol regulatory element-binding protein; M-SREBP, mature sterol regulatory element-binding protein.
Paper: Targeting Strategies for Aberrant Lipid Metabolism Reprogramming and the Immune Microenvironment in Esophageal Cancer: A Review. Meng-Ying Cui, et al. J Oncol. 2022;2022:4257359. PMC9467784, F2
Pathway figure: Targeting Strategies for Aberrant Lipid Metabolism Reprogramming and the Immune Microenvironment in Esophageal Cancer: A Review
